One subsystem of iYS1720, a genome-scale metabolic model of Salmonella pan-reactome: 537 reactions and 296 genes (part 3 of 5).

212. O-antigen group O:63 polymerase yielding a short O antigen length (15 repeat units)
   5 Cytoplasmic O antigen group O:63 repeat unit on undecaprenyl diphosphate carrier => Periplasmic O antigen group O:63 polysaccharide with a short chain length (15 repeat units) + 4 Undecaprenyl diphosphate  (periplasm)
   Genes: AFW04735_AT1 and SRR1753758_07505

213. Short O-antigen polysaccharide consisting of 15 repeat units group O:63 to lipopolysaccharide ligase
   Periplasmic O antigen group O:63 polysaccharide with a short chain length (15 repeat units) + Core oligosaccharide lipid A => Extracellular lipopolysaccharide group O:63 with a short O antigen polysaccharide + H+ + Undecaprenyl diphosphate  (periplasm)
   Genes: RfaL

214. Lipopolysaccharide with a short O-antigen consisting of 15 repeat units group O:63 lpt translocase via ATP binding cassette
   Extracellular lipopolysaccharide group O:63 with a short O antigen polysaccharide [periplasm] => Extracellular lipopolysaccharide group O:63 with a short O antigen polysaccharide [extracellular space]
   Genes: STM3317 and STM3318 and STM3319 and STM4479 and STM4480

215. O-antigen group O:63 polymerase yielding a very long O antigen chain length (100 repeat units)
   100 Cytoplasmic O antigen group O:63 repeat unit on undecaprenyl diphosphate carrier => Periplasmic O antigen group O:63 polysaccharide with a very long chain length (100 repeat units) + 99 Undecaprenyl diphosphate  (periplasm)
   Genes: AFW04735_AT1 and FepE

216. Very long O-antigen consisting of 100 repeat units group O:63 to lipopolysaccharide ligase
   Periplasmic O antigen group O:63 polysaccharide with a very long chain length (100 repeat units) + Core oligosaccharide lipid A => Periplasmic lipopolysaccharide group O:63 with a very long O antigen polysaccharide + H+ + Undecaprenyl diphosphate  (periplasm)
   Genes: RfaL

217. Lipopolysaccharide with very long O-antigen consisting of 100 repeat units group O:63 lpt translocase via ATP binding cassette
   Periplasmic lipopolysaccharide group O:63 with a very long O antigen polysaccharide [periplasm] => Periplasmic lipopolysaccharide group O:63 with a very long O antigen polysaccharide [extracellular space]
   Genes: STM3317 and STM3318 and STM3319 and STM4479 and STM4480

218. Lumped glycosyltransferase reactions group O:21: galactosyltransferase,  acetyl-galactosaminyltransferase, acetyl-glucosaminyltransferase
   UDP-N-acetyl-D-glucosamine + N-acetyl-alpha-D-galactosaminyl-diphospho-ditrans,octacis-undecaprenol + UDP-N-acetyl-D-galactosamine + 2 UDPgalactose => Periplasmic O antigen group O:21 repeat unit on undecaprenyl diphosphate carrier + 4 UDP  (cytosol)
   Genes: AFW04740_AT1 or AFW04742_AT1 or AFW04743_AT1 or AFW04744_AT1 or AFW04746_AT1

219. O-antigen group O:21 flippase
   Periplasmic O antigen group O:21 repeat unit on undecaprenyl diphosphate carrier [cytosol] => Periplasmic O antigen group O:21 repeat unit on undecaprenyl diphosphate carrier [periplasm]
   Genes: AFW04739_AT1

220. O-antigen group O:21 polymerase yielding a long O antigen chain length (25 repeat units)
   25 Periplasmic O antigen group O:21 repeat unit on undecaprenyl diphosphate carrier => Periplasmic O antigen group O:21 polysaccharide with a long chain length (25 repeat units) + 24 Undecaprenyl diphosphate  (periplasm)
   Genes: AFW04741_AT1 and WzzB

221. Long O-antigen consisting of 25 repeat units group O:21 to lipopolysaccharide ligase
   Periplasmic O antigen group O:21 polysaccharide with a long chain length (25 repeat units) + Core oligosaccharide lipid A => Extracellular lipopolysaccharide group O:21 with a long O antigen polysaccharide + H+ + Undecaprenyl diphosphate  (periplasm)
   Genes: RfaL

222. Lipopolysaccharide with long O-antigen consisting of 25 repeat units group O:21 lpt translocase via ATP binding cassette
   Extracellular lipopolysaccharide group O:21 with a long O antigen polysaccharide [periplasm] => Extracellular lipopolysaccharide group O:21 with a long O antigen polysaccharide [extracellular space]
   Genes: STM3317 and STM3318 and STM3319 and STM4479 and STM4480

223. O-antigen group O:21 polymerase yielding a short O antigen length (15 repeat units)
   5 Periplasmic O antigen group O:21 repeat unit on undecaprenyl diphosphate carrier => Periplasmic O antigen group O:21 polysaccharide with a short chain length (15 repeat units) + 4 Undecaprenyl diphosphate  (periplasm)
   Genes: AFW04741_AT1 and SRR1753758_07505

224. Short O-antigen polysaccharide consisting of 15 repeat units group O:21 to lipopolysaccharide ligase
   Periplasmic O antigen group O:21 polysaccharide with a short chain length (15 repeat units) + Core oligosaccharide lipid A => Extracellular lipopolysaccharide group O:21 with a short O antigen polysaccharide + H+ + Undecaprenyl diphosphate  (periplasm)
   Genes: RfaL

225. Lipopolysaccharide with a short O-antigen consisting of 15 repeat units group O:21 lpt translocase via ATP binding cassette
   Extracellular lipopolysaccharide group O:21 with a short O antigen polysaccharide [periplasm] => Extracellular lipopolysaccharide group O:21 with a short O antigen polysaccharide [extracellular space]
   Genes: STM3317 and STM3318 and STM3319 and STM4479 and STM4480

226. O-antigen group O:21 polymerase yielding a very long O antigen chain length (100 repeat units)
   100 Periplasmic O antigen group O:21 repeat unit on undecaprenyl diphosphate carrier => Periplasmic O antigen group O:21 polysaccharide with a very long chain length (100 repeat units) + 99 Undecaprenyl diphosphate  (periplasm)
   Genes: AFW04741_AT1 and FepE

227. Very long O-antigen consisting of 100 repeat units group O:21 to lipopolysaccharide ligase
   Periplasmic O antigen group O:21 polysaccharide with a very long chain length (100 repeat units) + Core oligosaccharide lipid A => Extracellular lipopolysaccharide group O:21 with a very long O antigen polysaccharide + H+ + Undecaprenyl diphosphate  (periplasm)
   Genes: RfaL

228. Lipopolysaccharide with very long O-antigen consisting of 100 repeat units group O:21 lpt translocase via ATP binding cassette
   Extracellular lipopolysaccharide group O:21 with a very long O antigen polysaccharide [periplasm] => Extracellular lipopolysaccharide group O:21 with a very long O antigen polysaccharide [extracellular space]
   Genes: STM3317 and STM3318 and STM3319 and STM4479 and STM4480

229. Lumped glycosyltransferase reactions in Oag 50 repeat unit formation
   GDP-beta-L-colitose + 2 GDP-D-mannose + UDP-N-acetyl-D-glucosamine + N-acetyl-alpha-D-galactosaminyl-diphospho-ditrans,octacis-undecaprenol => 3 GDP + Cytoplasmic O antigen group O:18 repeat unit on undecaprenyl diphosphate carrier + UDP  (cytosol)
   Genes: fig_59205_4_peg_4833 or fig_59205_4_peg_4826 or fig_59205_4_peg_4823 or fig_59205_4_peg_4822

230. Oag factor 50 flippase
   Cytoplasmic O antigen group O:18 repeat unit on undecaprenyl diphosphate carrier [cytosol] => Cytoplasmic O antigen group O:18 repeat unit on undecaprenyl diphosphate carrier [periplasm]
   Genes: fig_59205_4_peg_4825

231. O-antigen group O:50 polymerase yielding a short O antigen length (15 repeat units)
   5 Cytoplasmic O antigen group O:18 repeat unit on undecaprenyl diphosphate carrier => Periplasmic O antigen group O:50 polysaccharide with a short chain length (15 repeat units) + 4 Undecaprenyl diphosphate  (periplasm)
   Genes: fig_59205_4_peg_4824 and SRR1753758_07505

232. Short O-antigen polysaccharide consisting of 15 repeat units group O:50 to lipopolysaccharide ligase
   Periplasmic O antigen group O:50 polysaccharide with a short chain length (15 repeat units) + Core oligosaccharide lipid A => Periplasmic lipopolysaccharide group O:50 with a short O antigen polysaccharide + H+ + Undecaprenyl diphosphate  (periplasm)
   Genes: RfaL

233. Lipopolysaccharide with a short O-antigen consisting of 15 repeat units group O:50 lpt translocase via ATP binding cassette
   Periplasmic lipopolysaccharide group O:50 with a short O antigen polysaccharide [periplasm] => Periplasmic lipopolysaccharide group O:50 with a short O antigen polysaccharide [extracellular space]
   Genes: STM3317 and STM3318 and STM3319 and STM4479 and STM4480

234. O-antigen group O:50 polymerase yielding a long O antigen chain length (25 repeat units)
   25 Cytoplasmic O antigen group O:18 repeat unit on undecaprenyl diphosphate carrier => Periplasmic O antigen group O:50 polysaccharide with a long chain length (25 repeat units) + 24 Undecaprenyl diphosphate  (periplasm)
   Genes: fig_59205_4_peg_4824 and WzzB

235. Long O-antigen consisting of 25 repeat units group O:50 to lipopolysaccharide ligase
   Periplasmic O antigen group O:50 polysaccharide with a long chain length (25 repeat units) + Core oligosaccharide lipid A => Extracellular lipopolysaccharide group O:50 with a long O antigen polysaccharide + H+ + Undecaprenyl diphosphate  (periplasm)
   Genes: RfaL

236. Lipopolysaccharide with long O-antigen consisting of 25 repeat units group O:50 lpt translocase via ATP binding cassette
   Extracellular lipopolysaccharide group O:50 with a long O antigen polysaccharide [periplasm] => Extracellular lipopolysaccharide group O:50 with a long O antigen polysaccharide [extracellular space]
   Genes: STM3317 and STM3318 and STM3319 and STM4479 and STM4480

237. O-antigen group O:50 polymerase yielding a very long O antigen chain length (100 repeat units)
   100 Cytoplasmic O antigen group O:18 repeat unit on undecaprenyl diphosphate carrier => Periplasmic O antigen group O:50 polysaccharide with a very long chain length (100 repeat units) + 99 Undecaprenyl diphosphate  (periplasm)
   Genes: fig_59205_4_peg_4824 and FepE

238. Very long O-antigen consisting of 100 repeat units group O:50 to lipopolysaccharide ligase
   Periplasmic O antigen group O:50 polysaccharide with a very long chain length (100 repeat units) + Core oligosaccharide lipid A => Periplasmic lipopolysaccharide group O:50 with a very long O antigen polysaccharide + H+ + Undecaprenyl diphosphate  (periplasm)
   Genes: RfaL

239. Lipopolysaccharide with very long O-antigen consisting of 100 repeat units group O:50 lpt translocase via ATP binding cassette
   Periplasmic lipopolysaccharide group O:50 with a very long O antigen polysaccharide [periplasm] => Periplasmic lipopolysaccharide group O:50 with a very long O antigen polysaccharide [extracellular space]
   Genes: STM3317 and STM3318 and STM3319 and STM4479 and STM4480

240. Lumped glycosyltransferase reactions group O:18: mannosyltransferases
   3 GDP-D-mannose + N-acetyl-alpha-D-galactosaminyl-diphospho-ditrans,octacis-undecaprenol => 3 GDP + Periplasmic O antigen group O:18 repeat unit on undecaprenyl diphosphate carrier  (cytosol)
   Genes: ABL63447_AT1 or ABL63448_AT1 or ABL63453_AT1

241. O antigen group O:18 flippase
   Periplasmic O antigen group O:18 repeat unit on undecaprenyl diphosphate carrier [cytosol] => Periplasmic O antigen group O:18 repeat unit on undecaprenyl diphosphate carrier [periplasm]
   Genes: ABL63452_AT1

242. O-antigen group O:18 polymerase yielding a very long O antigen chain length (100 repeat units)
   100 Periplasmic O antigen group O:18 repeat unit on undecaprenyl diphosphate carrier => Periplasmic O antigen group O:18 polysaccharide with a very long chain length (100 repeat units) + 99 Undecaprenyl diphosphate  (periplasm)
   Genes: ABL63451_AT1 and FepE

243. Very long O-antigen consisting of 100 repeat units group O:18 to lipopolysaccharide ligase
   Periplasmic O antigen group O:18 polysaccharide with a very long chain length (100 repeat units) + Core oligosaccharide lipid A => Extracellular lipopolysaccharide group O:18 with a very long O antigen polysaccharide + H+ + Undecaprenyl diphosphate  (periplasm)
   Genes: RfaL

244. Lipopolysaccharide with very long O-antigen consisting of 100 repeat units group O:18 lpt translocase via ATP binding cassette
   Extracellular lipopolysaccharide group O:18 with a very long O antigen polysaccharide [periplasm] => Extracellular lipopolysaccharide group O:18 with a very long O antigen polysaccharide [extracellular space]
   Genes: STM3317 and STM3318 and STM3319 and STM4479 and STM4480

245. O-antigen group O:18 polymerase yielding a long O antigen chain length (25 repeat units)
   25 Periplasmic O antigen group O:18 repeat unit on undecaprenyl diphosphate carrier => Periplasmic O antigen group O:18 polysaccharide with a long chain length (25 repeat units) + 24 Undecaprenyl diphosphate  (periplasm)
   Genes: ABL63451_AT1 and WzzB

246. Long O-antigen consisting of 25 repeat units group O:18 to lipopolysaccharide ligase
   Periplasmic O antigen group O:18 polysaccharide with a long chain length (25 repeat units) + Core oligosaccharide lipid A => Extracellular lipopolysaccharide group O:18 with a long O antigen polysaccharide + H+ + Undecaprenyl diphosphate  (periplasm)
   Genes: RfaL

247. Lipopolysaccharide with long O-antigen consisting of 25 repeat units group O:18 lpt translocase via ATP binding cassette
   Extracellular lipopolysaccharide group O:18 with a long O antigen polysaccharide [periplasm] => Extracellular lipopolysaccharide group O:18 with a long O antigen polysaccharide [extracellular space]
   Genes: STM3317 and STM3318 and STM3319 and STM4479 and STM4480

248. O-antigen group O:18 polymerase yielding a short O antigen length (15 repeat units)
   5 Periplasmic O antigen group O:18 repeat unit on undecaprenyl diphosphate carrier => Periplasmic O antigen group O:18 polysaccharide with a short chain length (15 repeat units) + 4 Undecaprenyl diphosphate  (periplasm)
   Genes: ABL63451_AT1 and SRR1753758_07505

249. Short O-antigen polysaccharide consisting of 15 repeat units group O:18 to lipopolysaccharide ligase
   Periplasmic O antigen group O:18 polysaccharide with a short chain length (15 repeat units) + Core oligosaccharide lipid A => Periplasmic lipopolysaccharide group O:18 with a short O antigen polysaccharide + H+ + Undecaprenyl diphosphate  (periplasm)
   Genes: RfaL

250. Lipopolysaccharide with a short O-antigen consisting of 15 repeat units group O:18 lpt translocase via ATP binding cassette
   Periplasmic lipopolysaccharide group O:18 with a short O antigen polysaccharide [periplasm] => Periplasmic lipopolysaccharide group O:18 with a short O antigen polysaccharide [extracellular space]
   Genes: STM3317 and STM3318 and STM3319 and STM4479 and STM4480

251. Lumped glycosyltransferase reactions group O:40: acetyl-galactosaminyltransferase, glucosyltransferase, mannosyltransferase, acetyl-glucosaminyltransferase
   GDP-D-mannose + UDP-N-acetyl-D-glucosamine + N-acetyl-alpha-D-galactosaminyl-diphospho-ditrans,octacis-undecaprenol + UDP-N-acetyl-D-galactosamine + UDPglucose => GDP + Periplasmic O antigen group O:40 repeat unit on undecaprenyl diphosphate carrier + 3 UDP  (cytosol)
   Genes: AFW04707_AT1 or AFW04708_AT1 or AFW04709_AT1 or AFW04710_AT1

252. O antigen group O:40 flippase
   Periplasmic O antigen group O:40 repeat unit on undecaprenyl diphosphate carrier [cytosol] => Periplasmic O antigen group O:40 repeat unit on undecaprenyl diphosphate carrier [periplasm]
   Genes: AFW04705_AT1

253. O-antigen group O:40 polymerase yielding a very long O antigen chain length (100 repeat units)
   100 Periplasmic O antigen group O:40 repeat unit on undecaprenyl diphosphate carrier => Periplasmic O antigen group O:40 polysaccharide with a very long chain length (100 repeat units) + 99 Undecaprenyl diphosphate  (periplasm)
   Genes: AFW04706_AT1 and FepE

254. Very long O-antigen consisting of 100 repeat units group O:40 to lipopolysaccharide ligase
   Periplasmic O antigen group O:40 polysaccharide with a very long chain length (100 repeat units) + Core oligosaccharide lipid A => Extracellular lipopolysaccharide group O:40 with a very long O antigen polysaccharide + H+ + Undecaprenyl diphosphate  (periplasm)
   Genes: RfaL

255. Lipopolysaccharide with very long O-antigen consisting of 100 repeat units group O:40 lpt translocase via ATP binding cassette
   Extracellular lipopolysaccharide group O:40 with a very long O antigen polysaccharide [periplasm] => Extracellular lipopolysaccharide group O:40 with a very long O antigen polysaccharide [extracellular space]
   Genes: STM3317 and STM3318 and STM3319 and STM4479 and STM4480

256. O-antigen group O:40 polymerase yielding a short O antigen length (15 repeat units)
   5 Periplasmic O antigen group O:40 repeat unit on undecaprenyl diphosphate carrier => Periplasmic O antigen group O:40 polysaccharide with a short chain length (15 repeat units) + 4 Undecaprenyl diphosphate  (periplasm)
   Genes: AFW04706_AT1 and SRR1753758_07505

257. Short O-antigen polysaccharide consisting of 15 repeat units group O:40 to lipopolysaccharide ligase
   Periplasmic O antigen group O:40 polysaccharide with a short chain length (15 repeat units) + Core oligosaccharide lipid A => Extracellular lipopolysaccharide group O:40 with a short O antigen polysaccharide + H+ + Undecaprenyl diphosphate  (periplasm)
   Genes: RfaL

258. Lipopolysaccharide with a short O-antigen consisting of 15 repeat units group O:40 lpt translocase via ATP binding cassette
   Extracellular lipopolysaccharide group O:40 with a short O antigen polysaccharide [periplasm] => Extracellular lipopolysaccharide group O:40 with a short O antigen polysaccharide [extracellular space]
   Genes: STM3317 and STM3318 and STM3319 and STM4479 and STM4480

259. O-antigen group O:40 polymerase yielding a long O antigen chain length (25 repeat units)
   25 Periplasmic O antigen group O:40 repeat unit on undecaprenyl diphosphate carrier => Periplasmic O antigen group O:40 polysaccharide with a long chain length (25 repeat units) + 24 Undecaprenyl diphosphate  (periplasm)
   Genes: AFW04706_AT1 and WzzB

260. Long O-antigen consisting of 25 repeat units group O:40 to lipopolysaccharide ligase
   Periplasmic O antigen group O:40 polysaccharide with a long chain length (25 repeat units) + Core oligosaccharide lipid A => Extracellular lipopolysaccharide group O:40 with a long O antigen polysaccharide + H+ + Undecaprenyl diphosphate  (periplasm)
   Genes: RfaL

261. Lipopolysaccharide with long O-antigen consisting of 25 repeat units group O:40 lpt translocase via ATP binding cassette
   Extracellular lipopolysaccharide group O:40 with a long O antigen polysaccharide [periplasm] => Extracellular lipopolysaccharide group O:40 with a long O antigen polysaccharide [extracellular space]
   Genes: STM3317 and STM3318 and STM3319 and STM4479 and STM4480

262. Lumped glycosyltransferase reactions group O:38: acetyl-glucosaminyltransferase, glucosyltransferase, galactosyltransferase
   UDP-N-acetyl-D-glucosamine + N-acetyl-alpha-D-galactosaminyl-diphospho-ditrans,octacis-undecaprenol + UDPglucose + 2 UDPgalactose => Periplasmic O antigen group O:38 repeat unit on undecaprenyl diphosphate carrier + 4 UDP  (cytosol)
   Genes: WclO or WclP or WclQ

263. O antigen flippase
   Periplasmic O antigen group O:38 repeat unit on undecaprenyl diphosphate carrier [cytosol] => Periplasmic O antigen group O:38 repeat unit on undecaprenyl diphosphate carrier [periplasm]
   Genes: Wzx

264. O-antigen group O:38 polymerase yielding a short O antigen length (15 repeat units)
   5 Periplasmic O antigen group O:38 repeat unit on undecaprenyl diphosphate carrier => Periplasmic O antigen group O:38 polysaccharide with a short chain length (15 repeat units) + 4 Undecaprenyl diphosphate  (periplasm)
   Genes: Wzy and SRR1753758_07505

265. Short O-antigen polysaccharide consisting of 15 repeat units group O:38 to lipopolysaccharide ligase
   Periplasmic O antigen group O:38 polysaccharide with a short chain length (15 repeat units) + Core oligosaccharide lipid A => Extracellular lipopolysaccharide group O:38 with a short O antigen polysaccharide + H+ + Undecaprenyl diphosphate  (periplasm)
   Genes: RfaL

266. Lipopolysaccharide with a short O-antigen consisting of 15 repeat units group O:38 lpt translocase via ATP binding cassette
   Extracellular lipopolysaccharide group O:38 with a short O antigen polysaccharide [periplasm] => Extracellular lipopolysaccharide group O:38 with a short O antigen polysaccharide [extracellular space]
   Genes: STM3317 and STM3318 and STM3319 and STM4479 and STM4480

267. O-antigen group O:38 polymerase yielding a very long O antigen chain length (100 repeat units)
   100 Periplasmic O antigen group O:38 repeat unit on undecaprenyl diphosphate carrier => Periplasmic O antigen group O:38 polysaccharide with a very long chain length (100 repeat units) + 99 Undecaprenyl diphosphate  (periplasm)
   Genes: Wzy and FepE

268. Very long O-antigen consisting of 100 repeat units group O:38 to lipopolysaccharide ligase
   Periplasmic O antigen group O:38 polysaccharide with a very long chain length (100 repeat units) + Core oligosaccharide lipid A => Periplasmic lipopolysaccharide group O:38 with a very long O antigen polysaccharide + H+ + Undecaprenyl diphosphate  (periplasm)
   Genes: RfaL

269. Lipopolysaccharide with very long O-antigen consisting of 100 repeat units group O:38 lpt translocase via ATP binding cassette
   Periplasmic lipopolysaccharide group O:38 with a very long O antigen polysaccharide [periplasm] => Periplasmic lipopolysaccharide group O:38 with a very long O antigen polysaccharide [extracellular space]
   Genes: STM3317 and STM3318 and STM3319 and STM4479 and STM4480

270. O-antigen group O:38 polymerase yielding a long O antigen chain length (25 repeat units)
   25 Periplasmic O antigen group O:38 repeat unit on undecaprenyl diphosphate carrier => Periplasmic O antigen group O:38 polysaccharide with a long chain length (25 repeat units) + 24 Undecaprenyl diphosphate  (periplasm)
   Genes: Wzy and WzzB

271. Long O-antigen consisting of 25 repeat units group O:38 to lipopolysaccharide ligase
   Periplasmic O antigen group O:38 polysaccharide with a long chain length (25 repeat units) + Core oligosaccharide lipid A => Extracellular lipopolysaccharide group O:38 with a long O antigen polysaccharide + H+ + Undecaprenyl diphosphate  (periplasm)
   Genes: RfaL

272. Lipopolysaccharide with long O-antigen consisting of 25 repeat units group O:38 lpt translocase via ATP binding cassette
   Extracellular lipopolysaccharide group O:38 with a long O antigen polysaccharide [periplasm] => Extracellular lipopolysaccharide group O:38 with a long O antigen polysaccharide [extracellular space]
   Genes: STM3317 and STM3318 and STM3319 and STM4479 and STM4480

273. Lumped glycosyltransferase reactions group O:52: acetyl-glucosaminyltransferase, ribofuranosyltransferase, galactosaminyltransferase
   ADPribose + UDP-N-acetyl-D-glucosamine + 2 UDPgalactose + Undecaprenyl diphospho N-acetyl-glucosamine => ADP + Periplasmic O antigen group O:52 repeat unit on undecaprenyl diphosphate carrier + 3 UDP  (cytosol)
   Genes: AFW04787_AT1 or AFW04788_AT1 or AFW04789_AT1 or AFW04791_AT1

274. O antigen group O:52 flippase
   Periplasmic O antigen group O:52 repeat unit on undecaprenyl diphosphate carrier [cytosol] => Periplasmic O antigen group O:52 repeat unit on undecaprenyl diphosphate carrier [periplasm]
   Genes: AFW04792_AT1

275. O-antigen group O:52 polymerase yielding a long O antigen chain length (25 repeat units)
   25 Periplasmic O antigen group O:52 repeat unit on undecaprenyl diphosphate carrier => Periplasmic O antigen group O:52 polysaccharide with a long chain length (25 repeat units) + 24 Undecaprenyl diphosphate  (periplasm)
   Genes: AFW04790_AT1 and WzzB

276. Long O-antigen consisting of 25 repeat units group O:52 to lipopolysaccharide ligase
   Periplasmic O antigen group O:52 polysaccharide with a long chain length (25 repeat units) + Core oligosaccharide lipid A => Periplasmic lipopolysaccharide group O:52 with a long O antigen polysaccharide + H+ + Undecaprenyl diphosphate  (periplasm)
   Genes: RfaL

277. Lipopolysaccharide with long O-antigen consisting of 25 repeat units group O:52 lpt translocase via ATP binding cassette
   Periplasmic lipopolysaccharide group O:52 with a long O antigen polysaccharide [periplasm] => Periplasmic lipopolysaccharide group O:52 with a long O antigen polysaccharide [extracellular space]
   Genes: STM3317 and STM3318 and STM3319 and STM4479 and STM4480

278. O-antigen group O:52 polymerase yielding a short O antigen length (15 repeat units)
   5 Periplasmic O antigen group O:52 repeat unit on undecaprenyl diphosphate carrier => Periplasmic O antigen group O:52 polysaccharide with a short chain length (15 repeat units) + 4 Undecaprenyl diphosphate  (periplasm)
   Genes: AFW04790_AT1 and SRR1753758_07505

279. Short O-antigen polysaccharide consisting of 15 repeat units group O:52 to lipopolysaccharide ligase
   Periplasmic O antigen group O:52 polysaccharide with a short chain length (15 repeat units) + Core oligosaccharide lipid A => Periplasmic lipopolysaccharide group O:52 with a short O antigen polysaccharide + H+ + Undecaprenyl diphosphate  (periplasm)
   Genes: RfaL

280. Lipopolysaccharide with a short O-antigen consisting of 15 repeat units group O:52 lpt translocase via ATP binding cassette
   Periplasmic lipopolysaccharide group O:52 with a short O antigen polysaccharide [periplasm] => Periplasmic lipopolysaccharide group O:52 with a short O antigen polysaccharide [extracellular space]
   Genes: STM3317 and STM3318 and STM3319 and STM4479 and STM4480

281. O-antigen group O:52 polymerase yielding a very long O antigen chain length (100 repeat units)
   100 Periplasmic O antigen group O:52 repeat unit on undecaprenyl diphosphate carrier => Periplasmic O antigen group O:52 polysaccharide with a very long chain length (100 repeat units) + 99 Undecaprenyl diphosphate  (periplasm)
   Genes: AFW04790_AT1 and FepE

282. Very long O-antigen consisting of 100 repeat units group O:52 to lipopolysaccharide ligase
   Periplasmic O antigen group O:52 polysaccharide with a very long chain length (100 repeat units) + Core oligosaccharide lipid A => Extracellular lipopolysaccharide group O:52 with a very long O antigen polysaccharide + H+ + Undecaprenyl diphosphate  (periplasm)
   Genes: RfaL

283. Lipopolysaccharide with very long O-antigen consisting of 100 repeat units group O:52 lpt translocase via ATP binding cassette
   Extracellular lipopolysaccharide group O:52 with a very long O antigen polysaccharide [periplasm] => Extracellular lipopolysaccharide group O:52 with a very long O antigen polysaccharide [extracellular space]
   Genes: STM3317 and STM3318 and STM3319 and STM4479 and STM4480

284. Lumped glycosyltransferase reactions group O:59: acetyl-glucosaminyltransferase, galactosyltransferase, rhamnosyltransferase
   DTDP-L-rhamnose + UDP-N-acetyl-D-glucosamine + UDPgalactose + Undecaprenyl diphospho N-acetyl-glucosamine => DTDP + Periplasmic O antigen group O:59 repeat unit on undecaprenyl diphosphate carrier + 2 UDP  (cytosol)
   Genes: AFW04848_AT1 or AFW04849_AT1 or AFW04850_AT1

285. O antigen group O:59 flippase
   Periplasmic O antigen group O:59 repeat unit on undecaprenyl diphosphate carrier [cytosol] => Periplasmic O antigen group O:59 repeat unit on undecaprenyl diphosphate carrier [periplasm]
   Genes: AFW04851_AT1

286. O-antigen group O:59 polymerase yielding a long O antigen chain length (25 repeat units)
   25 Periplasmic O antigen group O:59 repeat unit on undecaprenyl diphosphate carrier => Periplasmic O antigen group O:59 polysaccharide with a long chain length (25 repeat units) + 24 Undecaprenyl diphosphate  (periplasm)
   Genes: AFW04847_AT1 and WzzB

287. Long O-antigen consisting of 25 repeat units group O:59 to lipopolysaccharide ligase
   Periplasmic O antigen group O:59 polysaccharide with a long chain length (25 repeat units) + Core oligosaccharide lipid A => Periplasmic lipopolysaccharide group O:59 with a long O antigen polysaccharide + H+ + Undecaprenyl diphosphate  (periplasm)
   Genes: RfaL

288. Lipopolysaccharide with long O-antigen consisting of 25 repeat units group O:59 lpt translocase via ATP binding cassette
   Periplasmic lipopolysaccharide group O:59 with a long O antigen polysaccharide [periplasm] => Periplasmic lipopolysaccharide group O:59 with a long O antigen polysaccharide [extracellular space]
   Genes: STM3317 and STM3318 and STM3319 and STM4479 and STM4480

289. O-antigen group O:59 polymerase yielding a very long O antigen chain length (100 repeat units)
   100 Periplasmic O antigen group O:59 repeat unit on undecaprenyl diphosphate carrier => Periplasmic O antigen group O:59 polysaccharide with a very long chain length (100 repeat units) + 99 Undecaprenyl diphosphate  (periplasm)
   Genes: AFW04847_AT1 and FepE

290. Very long O-antigen consisting of 100 repeat units group O:59 to lipopolysaccharide ligase
   Periplasmic O antigen group O:59 polysaccharide with a very long chain length (100 repeat units) + Core oligosaccharide lipid A => Extracellular lipopolysaccharide group O:59 with a very long O antigen polysaccharide + H+ + Undecaprenyl diphosphate  (periplasm)
   Genes: RfaL

291. Lipopolysaccharide with very long O-antigen consisting of 100 repeat units group O:59 lpt translocase via ATP binding cassette
   Extracellular lipopolysaccharide group O:59 with a very long O antigen polysaccharide [periplasm] => Extracellular lipopolysaccharide group O:59 with a very long O antigen polysaccharide [extracellular space]
   Genes: STM3317 and STM3318 and STM3319 and STM4479 and STM4480

292. O-antigen group O:59 polymerase yielding a short O antigen length (15 repeat units)
   5 Periplasmic O antigen group O:59 repeat unit on undecaprenyl diphosphate carrier => Periplasmic O antigen group O:59 polysaccharide with a short chain length (15 repeat units) + 4 Undecaprenyl diphosphate  (periplasm)
   Genes: AFW04847_AT1 and SRR1753758_07505

293. Short O-antigen polysaccharide consisting of 15 repeat units group O:59 to lipopolysaccharide ligase
   Periplasmic O antigen group O:59 polysaccharide with a short chain length (15 repeat units) + Core oligosaccharide lipid A => Periplasmic lipopolysaccharide group O:59 with a short O antigen polysaccharide + H+ + Undecaprenyl diphosphate  (periplasm)
   Genes: RfaL

294. Lipopolysaccharide with a short O-antigen consisting of 15 repeat units group O:59 lpt translocase via ATP binding cassette
   Periplasmic lipopolysaccharide group O:59 with a short O antigen polysaccharide [periplasm] => Periplasmic lipopolysaccharide group O:59 with a short O antigen polysaccharide [extracellular space]
   Genes: STM3317 and STM3318 and STM3319 and STM4479 and STM4480

295. Mannose 1 phosphate guanylyltransferase, EC 2.7.7.13
   GTP + H+ + D-Mannose 1-phosphate => GDP-D-mannose + Diphosphate  (cytosol)
   Genes: ManC or RfbM or AFW04862_AT1 or AFW04711_AT1 or ManC or ManC or AAQ91205_AT1 or ABP35575_AT1 or AFW04823_AT1 or ManC or ABL63449_AT1

296. Lumped glycosyltransferase reactions group O:7: mannosyltransferase
   3 GDP-D-mannose + Undecaprenyl diphospho N-acetyl-glucosamine => 3 GDP + Cytoplasmic O antigen group O:7 repeat unit on undecaprenyl diphosphate carrier  (cytosol)
   Genes: WbaB or WbaC or WbaD

297. O antigen group O:7 flippase
   Cytoplasmic O antigen group O:7 repeat unit on undecaprenyl diphosphate carrier [cytosol] => Cytoplasmic O antigen group O:7 repeat unit on undecaprenyl diphosphate carrier [periplasm]
   Genes: Wzx

298. O-antigen group O:7 polymerase yielding a very long O antigen chain length (100 repeat units)
   100 Cytoplasmic O antigen group O:7 repeat unit on undecaprenyl diphosphate carrier => Periplasmic O antigen group O:7 polysaccharide with a very long chain length (100 repeat units) + 99 Undecaprenyl diphosphate  (periplasm)
   Genes: Wzy and FepE

299. Very long O-antigen consisting of 100 repeat units group O:7 to lipopolysaccharide ligase
   Periplasmic O antigen group O:7 polysaccharide with a very long chain length (100 repeat units) + Core oligosaccharide lipid A => Periplasmic lipopolysaccharide group O:7 with a very long O antigen polysaccharide + H+ + Undecaprenyl diphosphate  (periplasm)
   Genes: RfaL

300. Lipopolysaccharide with very long O-antigen consisting of 100 repeat units group O:7 lpt translocase via ATP binding cassette
   Periplasmic lipopolysaccharide group O:7 with a very long O antigen polysaccharide [periplasm] => Periplasmic lipopolysaccharide group O:7 with a very long O antigen polysaccharide [extracellular space]
   Genes: STM3317 and STM3318 and STM3319 and STM4479 and STM4480

301. O-antigen group O:7 polymerase yielding a long O antigen chain length (25 repeat units)
   25 Cytoplasmic O antigen group O:7 repeat unit on undecaprenyl diphosphate carrier => Periplasmic O antigen group O:7 polysaccharide with a long chain length (25 repeat units) + 24 Undecaprenyl diphosphate  (periplasm)
   Genes: Wzy and WzzB

302. Long O-antigen consisting of 25 repeat units group O:7 to lipopolysaccharide ligase
   Periplasmic O antigen group O:7 polysaccharide with a long chain length (25 repeat units) + Core oligosaccharide lipid A => Extracellular lipopolysaccharide group O:7 with a long O antigen polysaccharide + H+ + Undecaprenyl diphosphate  (periplasm)
   Genes: RfaL

303. Lipopolysaccharide with long O-antigen consisting of 25 repeat units group O:7 lpt translocase via ATP binding cassette
   Extracellular lipopolysaccharide group O:7 with a long O antigen polysaccharide [periplasm] => Extracellular lipopolysaccharide group O:7 with a long O antigen polysaccharide [extracellular space]
   Genes: STM3317 and STM3318 and STM3319 and STM4479 and STM4480

304. O-antigen group O:7 polymerase yielding a short O antigen length (15 repeat units)
   5 Cytoplasmic O antigen group O:7 repeat unit on undecaprenyl diphosphate carrier => Periplasmic O antigen group O:7 polysaccharide with a short chain length (15 repeat units) + 4 Undecaprenyl diphosphate  (periplasm)
   Genes: Wzy and SRR1753758_07505

305. Short O-antigen polysaccharide consisting of 15 repeat units group O:7 to lipopolysaccharide ligase
   Periplasmic O antigen group O:7 polysaccharide with a short chain length (15 repeat units) + Core oligosaccharide lipid A => Periplasmic lipopolysaccharide group O:7 with a short O antigen polysaccharide + H+ + Undecaprenyl diphosphate  (periplasm)
   Genes: RfaL

306. Lipopolysaccharide with a short O-antigen consisting of 15 repeat units group O:7 lpt translocase via ATP binding cassette
   Periplasmic lipopolysaccharide group O:7 with a short O antigen polysaccharide [periplasm] => Periplasmic lipopolysaccharide group O:7 with a short O antigen polysaccharide [extracellular space]
   Genes: STM3317 and STM3318 and STM3319 and STM4479 and STM4480

307. O antigen group O:65 repeat unit synthesis by glycosyltransferase reactions (lumped)
   2 GDP-D-mannose + UDP-N-acetyl-D-glucosamine + Undecaprenyl diphospho N-acetyl-glucosamine => 2 GDP + Cytoplasmic O antigen group O:65 repeat unit on undecaprenyl diphosphate carrier + UDP  (cytosol)
   Genes: AFW04678_AT1 or AFW04679_AT1 or AFW04683_AT1

308. O antigen group O:65 flippase
   Cytoplasmic O antigen group O:65 repeat unit on undecaprenyl diphosphate carrier [cytosol] => Cytoplasmic O antigen group O:65 repeat unit on undecaprenyl diphosphate carrier [periplasm]
   Genes: AFW04688_AT1

309. O-antigen group O:65 polymerase for a short O antigen length (11-17 repeat units)
   5 Cytoplasmic O antigen group O:65 repeat unit on undecaprenyl diphosphate carrier => Periplasmic O antigen group O:65 polysaccharide with a short chain length (15 repeat units) + 4 Undecaprenyl diphosphate  (periplasm)
   Genes: AFW04684_AT1 and SRR1753758_07505

310. Short O-antigen group O:65 ligase
   Periplasmic O antigen group O:65 polysaccharide with a short chain length (15 repeat units) + Core oligosaccharide lipid A => Periplasmic lipopolysaccharide group O:65 with a short O antigen polysaccharide + H+ + Undecaprenyl diphosphate  (periplasm)
   Genes: RfaL

311. Short O-antigen group O:65 periplasmic translocase via ABC transporter
   Periplasmic lipopolysaccharide group O:65 with a short O antigen polysaccharide [periplasm] => Periplasmic lipopolysaccharide group O:65 with a short O antigen polysaccharide [extracellular space]
   Genes: STM3317 and STM3318 and STM3319 and STM4479 and STM4480

312. O-antigen group O:65 polymerase for a very long O antigen chain length (>100 repeat units)
   100 Cytoplasmic O antigen group O:65 repeat unit on undecaprenyl diphosphate carrier => Periplasmic O antigen group O:65 polysaccharide with a very long chain length (100 repeat units) + 99 Undecaprenyl diphosphate  (periplasm)
   Genes: AFW04684_AT1 and FepE

313. Very long O-antigen group O:65 ligase
   Periplasmic O antigen group O:65 polysaccharide with a very long chain length (100 repeat units) + Core oligosaccharide lipid A => Periplasmic lipopolysaccharide group O:65 with a very long O antigen polysaccharide + H+ + Undecaprenyl diphosphate  (periplasm)
   Genes: RfaL

314. Very long O-antigen group O:65 periplasmic translocase via ABC transporter
   Periplasmic lipopolysaccharide group O:65 with a very long O antigen polysaccharide [periplasm] => Periplasmic lipopolysaccharide group O:65 with a very long O antigen polysaccharide [extracellular space]
   Genes: STM3317 and STM3318 and STM3319 and STM4479 and STM4480

Subsystem: Lipopolysaccharide biosynthesis